Automatic matches of the figure's words to Homo sapiens gene names (unchecked): TAL1, RPL3, CPA2

Caption: Data analysis of the identified Snf1 interactors. A, intersection between the already known Snf1 physical interactors and the interactors identified in this study. B, Gene Ontology Biological Process enrichment analysis of the Snf1 physical interactors in 2% glucose. Green nodes indicate proteins of the Snf1 pathway, yellow nodes indicate proteins involved in glucose metabolism, red nodes indicate proteins involved in the translation process, and blue nodes indicate proteins involved in other metabolic processes. Red edges indicate previously known interactions, and gray edges represent physical interactions between all the nodes. The known interactions were retrieved in the BioGRID database of physical interactions (updated to July 2015). Data visualization was performed with Cytoscape.
Paper: Snf1 Phosphorylates Adenylate Cyclase and Negatively Regulates Protein Kinase A-dependent Transcription in Saccharomyces cerevisiae . Raffaele Nicastro, et al. J Biol Chem. 2015 Oct 9;290(41):24715-24726. PMC4598984, F1
Pathway figure: Data analysis of the identified Snf1 interactors
